EC 6.1.1.16, cysteine---tRNA ligase (SABIO-RK enzyme)
Other names: L-cysteine:tRNACys ligase (AMP-forming); cysteinyl-tRNA synthetase; cysteinyl-transferRNA synthetase; cysteinyl-transfer ribonucleate synthetase; cysteine translase
Class: Ligases > Forming carbon-oxygen bonds > Ligases forming aminoacyl-tRNA and related compounds

Reactions measured:
- ATP + L-Cysteine + tRNA(Cys) <-> Diphosphate + AMP + L-Cysteinyl-tRNA(Cys)
- ATP + tRNA(Cys) + L-alpha-Aminobutyrate <-> Diphosphate + AMP + L-alpha-Aminobutyryl-tRNA(Cys)
- ATP + Selenocysteine + tRNA(Cys) <-> Diphosphate + AMP + Selenocysteinyl-tRNA(Cys)
- ATP + Selenocysteine + tRNA(Cys) <-> Diphosphate + AMP + L-Selenocysteinyl-tRNA(Cys)